The microbial impact on strobilation in Aurelia auritaMicrobial-produced beta carotene, synthesized via the 2-C-methyl-D-erythrol 4-phosphate (MEP) and carotenoid pathways, is hypothesized to present a pre-modulator of strobilation in A
Microbiota-derived β carotene is required for strobilation of Aurelia aurita by impacting host retinoic acid signaling. Nadin Jensen, et al. iScience. 2025 Feb 21;28(2). PMC11847142, F6

Model of the microbial impact on strobilation in Aurelia auritaMicrobial-produced beta carotene, synthesized via the 2-C-methyl-D-erythrol 4-phosphate (MEP) and carotenoid pathways, is hypothesized to present a pre-modulator of strobilation in A. aurita. In bacteria, pyruvate and glyceraldehyde 3-phosphate condense to form 1-deoxy-D-xylulose 5-phosphate (DXP), which undergoes enzymatic reactions to yield isopentenyl pyrophosphate (IPP) and dimethylallyl pyrophosphate (DMAPP). Geranylgeranyl pyrophosphate (GGPP), a precursor in isoprenoid biosynthesis, is produced in the carotenoid pathway through the condensation of IPP and DMAPP, subsequently forming beta carotene. Upon cellular uptake, beta carotene undergoes enzymatic cleavages in the polyp host. beta carotene dioxygenase1 (BCO1), antagonized by BHT, catalyzes all-trans retinal production. All-trans retinal is further yielded through reversible isomerization (e.g., retinol dehydrogenase 2). Subsequent oxidation through retinal dehydrogenase (RALDH), inhibited by DEAB, forms 9-cis retinoic acid. This acid serves as a ligand for nuclear receptors, including RxR (inhibited by UVI3003). Upon binding of 9-cis retinoic acid RxR forms a heterodimer with another nuclear receptor, likely activated by 5-methoxy-2-methyl indole. This heterodimer modulates the gene expression of strobilation genes, proposing a microbial-driven pathway where beta carotene, derived from bacteria, plays a crucial role in retinoic acid synthesis, emphasizing the intricate interplay between microbial and eukaryotic factors in the reproductive processes of A. aurita

Automatic matches of the figure's words to Homo sapiens gene names (unchecked): CTSL, NLN, BCO1, H1-2, RASA1, RGS6, RXRA, RXRB, RXRG
